Pathway-level mutation analysis in primary high-grade serous ovarian cancer and matched brain metastases
Pathway-level mutation analysis in primary high-grade serous ovarian cancer and matched brain metastases. Renata Duchnowska, et al. Sci Rep. 2022;12:20537. PMC9708673, F1

Main pathway altered in HGOC BMs (using REACT, KEGG and GO-BP pathway collections; genes altered in BM, in ≥ 2 patients are marked in bold. In this figure created in BioRender.com (https://biorender.com/) by Bieńkowski M., MD PhD with the assistance of The Excellence of Scientific Publications Unit, Medical University, Gdańsk, Poland.

Possible Homo sapiens genes, matched automatically to the figure's text: PDE1A, MTOR, TET2, PDE3A, PDE4A, APOBEC3F, DNMT3B, PDE5A, POLA1, IDH1, KMO, PDE10A, GALC, P2RX7, SMPD4, CLTC, DNAJC6, CLVS1, RGPD4, GOLGA3, APP, RAB6C, CLTA, USO1, COL22A1, COL5A1, LTBP3, DSG1, SPTAN1, ITGA4, TJP1, ATM, BRCA2, BRD4, EP300, VWF, FGF6, APC, IGF1R, GRIK2, FZD2, GRIN2A, NISCH, OR2T12, JAK2, PLCB3, OR52N4, ANXA1, PLCL1, PLG, C3AR1, SHH, MDM4, RPTOR, SERPINB13, SMC1A, SMC3, TP53, MYH9, CD93, ITPKB, NCOR1, PIK3R1, RUNX2, PLCG2, STAT3, FOXP1, PTK2B, RICTOR, TLR4, SUPT6H, TEC, JAK3, XBP1, MEGF10, CACNA1F, KALRN, WNT10B, TRIO, PIK3C2B, FLNC, NEB, SLIT2
